A biochemical reaction

Equation
Dimethylallyl diphosphate + ADP <=> Isopentenyladenosine-5'-diphosphate + Diphosphate

Compounds
* ADP (C00008, C10H15N5O10P2)
* Diphosphate (C00013, H4P2O7)
* Dimethylallyl diphosphate (C00235, C5H12O7P2)
* Isopentenyladenosine-5'-diphosphate (C16426, C15H23N5O10P2)

Substrate-product pairs
* ADP / Isopentenyladenosine-5'-diphosphate (RC00121)

Pathways
* Zeatin biosynthesis (map00908)

The reaction described above: 2-isopentenyl-diphosphate:ADP delta2-isopentenyltransferase
KEGG reaction R08052
Also called: dimethylallyl-diphosphate:ADP dimethylallyltransferase

Enzymes
* adenylate dimethylallyltransferase (ADP/ATP-dependent) (EC 2.5.1.112)

Orthologs
* adenylate dimethylallyltransferase (cytokinin synthase) (IPT, K10760): Arabidopsis IPT6, IPT1, IPT8, IPT7, IPT3, IPT4, IPT5

Cross-references
* RHEA: 36330
